Pathway: UMP biosynthesis via de novo pathway
Organism: Colletotrichum graminicola (Maize anthracnose fungus) (Glomerella graminicola)

Class: Pyrimidine metabolism

Sub-pathway: UMP from orotate
Step 1 of 2: Orotate phosphoribosyltransferase, gene PYR1, UniProt P35788, EC 2.4.2.10
  orotidine 5'-phosphate + diphosphate = orotate + 5-phospho-alpha-D-ribose 1-diphosphate [RHEA:10380]
  Function: Catalyzes the transfer of a ribosyl phosphate group from 5-phosphoribose 1-diphosphate to orotate, leading to the formation of orotidine monophosphate (OMP).
